ethoprop
Homo sapiens, Comparative Toxicogenomics Database, MeSH C001182

Ethoprop results in decreased expression of mRNA:
- ARG1, CYP7A1, G6PC1 (PMID 32194361)

Ethoprop results in increased expression of mRNA:
- ANXA10, S100P (PMID 32194361)

Ethoprop results in decreased expression of protein:
- CYP2C19, CYP7A1 (PMID 32194361)

Ethoprop metabolite results in decreased activity of protein:
- ACHE (PMID 30625376)

Ethoprop results in decreased activity of protein:
- ACHE (PMID 33720374)

Ethoprop results in increased expression of protein:
- S100P (PMID 32194361)
